MNXR194078: 2,4-dienoyl-CoA reductase [(3E)-enoyl-CoA-producing]

Reaction: a (2E,4Z)-dienoyl-CoA (MNXM14354) + NADPH (MNXM738702) = a 4,5-saturated-(3E)-enoyl-CoA (MNXM151063) + NADP(+) (MNXM5)
Not balanced or not checked.
Compounds:
- a (2E,4Z)-dienoyl-CoA (MNXM14354; chebi:85099), C26H35N7O17P3S*, charge -4, SMILES [*]/C=C\C=C\C(=O)SCCNC(=O)CCNC(=O)[C@H](O)C(C)(C)COP(=O)([O-])OP(=O)([O-])OC[C@H]1O[C@@H](N2C=NC3=C2N=CN=C3N)[C@H](O)[C@@H]1OP(=O)([O-])[O-]
- NADPH (MNXM738702; chebi:57783), C21H26N7O17P3, charge -4, SMILES NC(=O)C1=CN([C@@H]2O[C@H](COP(=O)([O-])OP(=O)([O-])OC[C@H]3O[C@@H](N4C=NC5=C4N=CN=C5N)[C@H](OP(=O)([O-])[O-])[C@@H]3O)[C@@H](O)[C@H]2O)C=CC1
- a 4,5-saturated-(3E)-enoyl-CoA (MNXM151063; chebi:85493), C26H37N7O17P3S*, charge -4, SMILES [*]C/C=C/CC(=O)SCCNC(=O)CCNC(=O)[C@H](O)C(C)(C)COP(=O)([O-])OP(=O)([O-])OC[C@H]1O[C@@H](N2C=NC3=C2N=CN=C3N)[C@H](O)[C@@H]1OP(=O)([O-])[O-]
- NADP(+) (MNXM5; chebi:58349), C21H25N7O17P3, charge -3, SMILES NC(=O)C1=CC=C[N+]([C@@H]2O[C@H](COP(=O)([O-])OP(=O)([O-])OC[C@H]3O[C@@H](N4C=NC5=C4N=CN=C5N)[C@H](OP(=O)([O-])[O-])[C@@H]3O)[C@@H](O)[C@H]2O)=C1
EC numbers: 1.3.1.124 (2,4-dienoyl-CoA reductase [(3E)-enoyl-CoA-producing])

The same reaction in each source database:
- Rhea 61892: a (2E,4Z)-dienoyl-CoA + NADPH + H(+) = a 4,5-saturated-(3E)-enoyl-CoA + NADP(+)
